Pathway: gluconeogenesis
Organism: Citrobacter koseri (strain ATCC BAA-895 / CDC 4225-83 / SGSC4696)

Class: Carbohydrate biosynthesis

Member: Fructose-1,6-bisphosphatase class 1, gene fbp (CKO_03598), UniProt A8AMG4, EC 3.1.3.11
  beta-D-fructose 1,6-bisphosphate + H2O = beta-D-fructose 6-phosphate + phosphate [RHEA:11064]
  Cofactors: Mg(2+)
  Location: Cytoplasm
  Evidence for the pathway: by sequence model
Member: Phosphoenolpyruvate carboxykinase (ATP), gene pckA (CKO_04825), UniProt A8AQV7, EC 4.1.1.49
  oxaloacetate + ATP = phosphoenolpyruvate + ADP + CO2 [RHEA:18617]
  Cofactors: Mn(2+)
  Location: Cytoplasm
  Function: Involved in the gluconeogenesis. Catalyzes the conversion of oxaloacetate (OAA) to phosphoenolpyruvate (PEP) through direct phosphoryl transfer between the nucleoside triphosphate and OAA.
  Evidence for the pathway: by sequence model
Member: Glucose-6-phosphate isomerase, gene pgi (CKO_03893), UniProt A8ANA6, EC 5.3.1.9
  alpha-D-glucose 6-phosphate = beta-D-fructose 6-phosphate [RHEA:11816]
  Location: Cytoplasm
  Function: Catalyzes the reversible isomerization of glucose-6-phosphate to fructose-6-phosphate.
  Evidence for the pathway: by sequence model
